Complex: Cubam complex
Species: Homo sapiens
Database: CORUM
Synonyms: Cubiln-AMN complex; Cubilin-amnionless complex
Functions: endocytosis; cobalamin transport
Disease: Imerslund-Gräsbeck syndrome (I-GS; megaloblastic anemia 1, OMIM:261100), is caused by genetic defects in either the cubilin or AMN genes. IG-S is characterized by selective malabsorption of cobalamin (vitamin B(12)) despite normal production and function of intrinsic factor GIF.
Cell line: renal cortex membranes
Purification: affinity chromatography technology; molecular sieving
Reference: PMID 14576052

Subunits (2):
- AMN (amnion associated transmembrane protein): Protein amnionless
- CUBN (cubilin): Cubilin
